Curated chemical-gene interactions, Comparative Toxicogenomics Database
Organism: Bos taurus

The compound results in increased expression of mRNA:
- PENK, PNMT, TH (PMID 1970506)
- CHRNA7 (PMID 24089524)

The compound results in increased chemical synthesis of protein:
- PENK (PMID 3021043)

The compound results in increased secretion of protein:
- PENK (PMID 3021043)

Interactions in context:
- the compound inhibits the reaction [epibatidine binds to [CHRNA3 protein binds to CHRNB4 protein]] (PMID 12770692)
- 3-Pyridinecarboxylic acid, 1,4-dihydro-2,6-dimethyl-5-nitro-4-(2-(trifluoromethyl)phenyl)-, Methyl ester promotes the reaction [the compound results in increased expression of PENK mRNA] (PMID 2435729)
- Cycloheximide inhibits the reaction [the compound results in increased expression of PENK mRNA] (PMID 2229066)
- Gallopamil inhibits the reaction [the compound results in increased expression of PENK mRNA] (PMID 2229066, 2435729)
- Nifedipine inhibits the reaction [the compound results in increased expression of PENK mRNA] (PMID 2435729)
- Tubocurarine inhibits the reaction [the compound results in increased expression of PENK mRNA] (PMID 2229066, 2435729)

Compound: Nicotine (MeSH D009538)
